Pathway: L-isoleucine biosynthesis
Organism: Bacillus anthracis (strain A0248)

Class: Amino-acid biosynthesis

Sub-pathway: L-isoleucine from 2-oxobutanoate
Step 3 of 4: Dihydroxy-acid dehydratase, gene ilvD (BAA_1922), UniProt C3P6S2, EC 4.2.1.9
  (2R)-2,3-dihydroxy-3-methylbutanoate => 3-methyl-2-oxobutanoate + H2O [RHEA:24809]
  (2R,3R)-2,3-dihydroxy-3-methylpentanoate => (S)-3-methyl-2-oxopentanoate + H2O [RHEA:27694]
  Cofactors: [2Fe-2S] cluster, Mg(2+)
  Function: Functions in the biosynthesis of branched-chain amino acids. Catalyzes the dehydration of (2R,3R)-2,3-dihydroxy-3-methylpentanoate (2,3-dihydroxy-3-methylvalerate) into 2-oxo-3-methylpentanoate (2-oxo-3-methylvalerate) and of (2R)-2,3-dihydroxy-3-methylbutanoate (2,3-dihydroxyisovalerate) into 2-oxo-3-methylbutanoate (2-oxoisovalerate), the penultimate precursor to L-isoleucine and L-valine, respectively.
  Evidence for the pathway: by sequence model
